Sh3gl1 (MGI:MGI:700010)
Organism: Mus musculus
Type: Gene Ontology causal activity model

Annotated activities:
- Sh3gl1 has protein binding; input Crebbp; occurs in oral region [physical interaction: PMID 15752756]